Target: AXL receptor tyrosine kinase
Class: catalytic receptor
Family: Type XI RTKs: TAM (TYRO3-, AXL- and MER-TK) receptor family
Genes: human AXL; mouse Axl; rat Axl

Ligands:
1. Endogenous: growth arrest specific protein 6 [GAS6] (non-selective; human; PMID 8939948)
2. Endogenous: protein S [PROS1] (non-selective; human; PMID 7867073)
3. Approved drug: gilteritinib (inhibitor, inhibition; pIC50 9.1; human; PMID 27908881)
4. A-910 (inhibitor, inhibition; pIC50 8.1; human; PMID 39283694)
5. BMS-777607 (inhibitor, inhibition; pIC50 9.0; human; PMID 19260711)
6. LDC1267 (inhibitor, inhibition; pIC50 7.5; human; PMID 24553136)
7. RIPK1 inhibitor 22b (inhibitor, inhibition; pIC50 7.5; human; PMID 30480444)
8. SLC-391 (inhibitor, inhibition; pIC50 6.0-6.3; human)
9. UNC4203 (inhibitor, inhibition; pKi 7.4; human; PMID 30347155)
10. UNC8969 (inhibitor, inhibition; pIC50 8.3; human; PMID 38556760)
11. adrixetinib (inhibitor, inhibition; pKd 7.0; human)
12. belizatinib (inhibitor, inhibition; pKd 7.5; human; PMID 22734674)
13. bemcentinib (inhibitor, inhibition; pIC50 7.8; human; PMID 20145120)
14. canlitinib (inhibitor, inhibition; pIC50 9.6; human)
15. compound 1 [Cruz-López et al., 2019] (inhibitor, inhibition; pIC50 4.9; human; PMID 31867559)
16. compound 19a [PMID: 30503936] (inhibitor, inhibition; pIC50 7.3; human; PMID 30503936)
17. compound 6li [Chan et al., 2022] (inhibitor, inhibition; pIC50 8.8; human)
18. compound 6li [Chan et al., 2022] (inhibitor, inhibition; pKd 9.6; human)
19. compound 8i [PMID: 22765894] (inhibitor, inhibition; pIC50 8.3; human; PMID 21613405)
20. dubermatinib (inhibitor, inhibition; pIC50 7.6; human; PMID 22247788)
21. ligritinib (inhibitor, inhibition; pIC50 8.7; human; PMID 40407274)
22. merestinib (inhibitor, inhibition; pIC50 8.0; human; PMID 23275061)
23. ningetinib (inhibitor, inhibition; pIC50 8.0; human)
24. sitravatinib (inhibitor, inhibition, non-selective; pIC50 8.8; human; PMID 26675259)
25. zanzalintinib (inhibitor, inhibition; pIC50 8.0; human)